Hypothetical model for the effect of oxidative stress on IGF-I regulation of chondrocyte proteoglycan (aggrecan) and collagen II production
Oxidative Stress Inhibits Insulin-like Growth Factor-I Induction of Chondrocyte Proteoglycan Synthesis through Differential Regulation of Phosphatidylinositol 3-Kinase-Akt and MEK-ERK MAPK Signaling Pathways. Weihong Yin, et al. J Biol Chem. 2009 Nov 13;284(46):31972-31981. PMC2797269, F7

Hypothetical model for the effect of oxidative stress on IGF-I regulation of chondrocyte proteoglycan (aggrecan) and collagen II production. In this model, the balance of Akt and ERK1/2 activation determines the final effect of IGF-I on proteoglycan production and collagen expression. In normal chondrocytes, IGF-I activates the IGF-I receptor (IGF-IR), which induces IRS-1 activation through tyrosine phosphorylation and subsequently activates the PI 3-kinase-Akt pathway, which leads downstream to increased aggrecan synthesis and collagen II expression. Increased activation of MEK-ERK signaling, stimulated by oxidative stress and increased ROS levels present in OA cartilage, inhibits aggrecan and collagen gene transcription. Oxidative stress also activates MEK-ERK signaling, which, through inducing IRS-1 serine phosphorylation, negatively regulates IGF-I activation of PI 3-kinase-Akt signaling and proteoglycan synthesis.

Automatic matches of the figure's words to Homo sapiens gene names (unchecked): AKT1, IGF1, IGF1R, AKT3, AKT2, MAPK3, MAPK1, MAP2K1, MAP2K2
